Category: Asthma
Organism: Homo sapiens
Source: UniProt keyword, keyword

Members (12):
ADAM33, CDHR3, CHI3L1, DENND1B, DPP10, IRAK3, MUC7, NPSR1, ORMDL3, PLA2G7, PTGDR, TBX21